3-oxohexadecanedioyl-CoA (cpd40801) in ModelSEED biochemistry

formula C37H57N7O20P3S, charge -5; SMILES CC(C)(COP(=O)([O-])OP(=O)([O-])OC[C@H]1O[C@@H](n2cnc3c(N)ncnc32)[C@H](O)[C@@H]1OP(=O)([O-])[O-])[C@@H](O)C(=O)NCCC(=O)NCCSC(=O)CC(=O)CCCCCCCCCCCCC(=O)[O-]; InChIKey IXGAITYGUGEYTF-CCAJQFMUSA-I

Synonyms: 3'-phosphonatoadenosine 5'-{3-[(3R)-4-({3-[(2-{[15-carboxylato-3-oxopentadecananoyl]sulfanyl}ethyl)amino]-3-oxopropyl}amino)-3-hydroxy-2,2-dimethyl-4-oxobutyl] diphosphate}; 3-ketohexadecanedioyl-CoA(5-); 3-ketohexadecanedioyl-coenzyme A(5-); 3-oxo-C16:0-DCA-CoA (5-); 3-oxohexadecanedioyl-coenzyme A(5-)

ChEBI 77081

Formed in:
- NAD + (3R)-hydroxyhexadecanedioyl-CoA <=> NADH + H+ + 3-oxohexadecanedioyl-CoA (rxn51135)
- NAD + (3S)-hydroxyhexadecanedioyl-CoA <=> NADH + H+ + 3-oxohexadecanedioyl-CoA (rxn51136)
Consumed in:
- CoA + 3-oxohexadecanedioyl-CoA <=> Acetyl-CoA + tetradecanedioyl-CoA (rxn51152)